MNXR174323: xylan 2-alpha-D-(4-O-methyl)glucuronohydrolase

Reaction: 4-O-methyl-beta-D-glucuronate (MNXM14791) + 1-4-beta-Xylan (MNXM338665) = Glucuronoxylans (MNXM739941) + H2O (WATER)
Not balanced or not checked.
Compounds:
- 4-O-methyl-beta-D-glucuronate (MNXM14791; chebi:234000), C7H11O7, charge -1, SMILES CO[C@H]1[C@H](O)[C@@H](O)[C@H](O)O[C@@H]1C(=O)[O-]
- 1-4-beta-Xylan (MNXM338665; seedM:cpd21757), C20H32O17*2, charge 0, SMILES [*]O[C@@H]1OC[C@@H](O[C@@H]2OC[C@@H](O[C@@H]3OC[C@@H](O[C@@H]4OC[C@@H](O[*])[C@H](O)[C@H]4O)[C@H](O)[C@H]3O)[C@H](O)[C@H]2O)[C@H](O)[C@H]1O
- Glucuronoxylans (MNXM739941; seedM:cpd27176), C32H46O29*2, charge -2, SMILES [*]O[C@@H]1OC[C@@H](O[C@@H]2OC[C@@H](O[C@@H]3OC[C@@H](O[C@@H]4OC[C@@H](O[*])[C@H](O[C@H]5O[C@H](C(=O)[O-])[C@@H](O)[C@H](O)[C@H]5O)[C@H]4O)[C@H](O)[C@H]3O[C@H]3O[C@H](C(=O)[O-])[C@@H](O)[C@H](O)[C@H]3O)[C@H](O)[C@H]2O)[C@H](O)[C@H]1O
- H2O (WATER; mnx:WATER), H2O, charge 0, SMILES [H]O[H]
EC numbers: 3.2.1.131 (xylan alpha-1,2-glucuronosidase)

The same reaction in each source database:
- ModelSEED rxn17911 (xylan 2-alpha-D-(4-O-methyl)glucuronohydrolase; 1,2-alpha-glucuronidase; 3.2.1.131-RXN.c; alpha-(1->2)-glucuronidase; xylan alpha-1,2-glucuronosidase; xylan alpha-D-1,2-(4-O-methyl)glucuronohydrolase): H2O + Glucuronoxylans = 1-4-beta-Xylan + 4-O-methyl-alpha-D-glucuronate
